Drug: Tasurgratinib succinate (JAN)
KEGG drug D12405
Also called: Tasfygo (TN)

[Properties]
* Formula: (C32H37N5O6)2. (C4H6O4)3
* Exact mass: 1528.6286
* Mol weight: 1529.59

[Efficacy]
* Antineoplastic, Receptor tyrosine kinase inhibitor

[Targets]
* FGFR2* (CD332) [HSA_VAR:2263v2]
* FGFR1 (CD331)
* FGFR3 (CD333)

[Pathways of the targets]
* Ras signaling pathway (hsa04014)
* PI3K-Akt signaling pathway (hsa04151)
* Pathways in cancer (hsa05200)

[Interactions]
* DDI search

[Class]
* Antineoplastic
* DG01918  Tyrosine kinase inhibitor
* DG01917  Receptor tyrosine kinase inhibitor

[Classification]
* Therapeutic category of drugs in Japan > 4  Agents affecting cellular function > 42  Antineoplastics > 429  Miscellaneous > 4291  Other Antitumors
* Drug groups > Antineoplastic > DG01918  Tyrosine kinase inhibitor > DG01917  Receptor tyrosine kinase inhibitor > DG03234  Tasurgratinib
* Target-based classification of drugs > Protein kinases > Receptor tyrosine kinases (RTK) > FGFR family > FGFR1 (CD331)
* Target-based classification of drugs > Protein kinases > Receptor tyrosine kinases (RTK) > FGFR family > FGFR2* (CD332) [HSA_VAR:2263v2]
* Target-based classification of drugs > Protein kinases > Receptor tyrosine kinases (RTK) > FGFR family > FGFR3 (CD333)
* New drug approvals in Japan [br08318.html] > Drugs with new active ingredients
* New drug approvals in the USA, Europe and Japan [br08328.html] > Approval dates by FDA, EMA and PMDA

[Comment]
* Therapeutic category: 4291
* Chemical structure group: DG03234
* Product (DG03234): D12405<JP>

[Cross-references]
* CAS: 1879965-80-6
* PubChem: 497620818
